EC 1.8.4.11: peptide-methionine (S)-S-oxide reductase (BRENDA) (part 5 of 12)

Substrates and products (continued):
- racemic (methanesulfinyl)benzene + dithiothreitol -> (methylsulfanyl)benzene + [(R)-methanesulfinyl]benzene + dithiothreitol disulfide + H2O; Pseudomonas monteilii, Pseudomonas monteilii CCTCC M2013683 [Peng 2018, Yang 2017]
- racemic (methanesulfinyl)benzene + dithiothreitol -> (methylsulfanyl)benzene + [(R)-methanesulfinyl]benzene + dithiothreitol disulfide + H2O (specifically reduces the (S)-enantiomer of methionine sulfoxide to methionine); Pseudomonas alcaliphila [Yang 2019]
- racemic 1-(methanesulfinyl)-4-methylbenzene + dithiothreitol -> 1-methyl-4-(methylsulfanyl)benzene + 1-[(R)-methanesulfinyl]-4-methylbenzene + dithiothreitol disulfide + H2O (specifically reduces the (S)-enantiomer of methionine sulfoxide to methionine); Pseudomonas alcaliphila [Yang 2019]
- racemic 1-bromo-4-(methanesulfinyl)benzene + dithiothreitol -> 1-bromo-4-(methylsulfanyl)benzene + 1-bromo-4-[(R)-methanesulfinyl]benzene + dithiothreitol disulfide + H2O; Pseudomonas monteilii, Pseudomonas monteilii CCTCC M2013683 [Peng 2018]
- racemic 1-bromo-4-(methanesulfinyl)benzene + dithiothreitol -> 1-bromo-4-(methylsulfanyl)benzene + 1-bromo-4-[(R)-methanesulfinyl]benzene + dithiothreitol disulfide + H2O (specifically reduces the (S)-enantiomer of methionine sulfoxide to methionine); Pseudomonas alcaliphila [Yang 2019]
- racemic 1-fluoro-2-(methanesulfinyl)benzene + dithiothreitol -> 1-fluoro-2-(methylsulfanyl)benzene + 1-fluoro-2-[(R)-methanesulfinyl]benzene + dithiothreitol disulfide + H2O; Pseudomonas monteilii, Pseudomonas monteilii CCTCC M2013683 [Yang 2017]
- racemic 1-fluoro-3-(methanesulfinyl)benzene + dithiothreitol -> 1-fluoro-3-(methylsulfanyl)benzene + 1-fluoro-3-[(R)-methanesulfinyl]benzene + dithiothreitol disulfide + H2O; Pseudomonas monteilii, Pseudomonas monteilii CCTCC M2013683 [Yang 2017]
- racemic 1-fluoro-4-(methanesulfinyl)benzene + dithiothreitol -> 1-fluoro-4-(methylsulfanyl)benzene + 1-fluoro-4-[(R)-methanesulfinyl]benzene + dithiothreitol disulfide + H2O; Pseudomonas monteilii, Pseudomonas monteilii CCTCC M2013683 [Peng 2018, Yang 2017]
- racemic 1-fluoro-4-(methanesulfinyl)benzene + dithiothreitol -> 1-fluoro-4-(methylsulfanyl)benzene + 1-fluoro-4-[(R)-methanesulfinyl]benzene + dithiothreitol disulfide + H2O (specifically reduces the (S)-enantiomer of methionine sulfoxide to methionine); Pseudomonas alcaliphila [Yang 2019]
- racemic 1-methyl-4-(methanesulfinyl)benzene + dithiothreitol -> 1-methyl-4-(methylsulfanyl)benzene + 1-methyl-4-[(R)-methanesulfinyl]benzene + dithiothreitol disulfide + H2O; Pseudomonas monteilii, Pseudomonas monteilii CCTCC M2013683 [Peng 2018]
- racemic 2-(methanesulfinyl)aniline + dithiothreitol -> 2-(methylsulfanyl)aniline + 2-[(R)-methanesulfinyl]aniline + dithiothreitol disulfide + H2O; Pseudomonas monteilii, Pseudomonas monteilii CCTCC M2013683 [Peng 2018]
- racemic 2-(methanesulfinyl)aniline + dithiothreitol -> 2-(methylsulfanyl)aniline + 2-[(R)-methanesulfinyl]aniline + dithiothreitol disulfide + H2O (specifically reduces the (S)-enantiomer of methionine sulfoxide to methionine); Pseudomonas alcaliphila [Yang 2019]
- racemic 2-(methanesulfinyl)naphthalene + dithiothreitol -> 2-(methylsulfanyl)naphthalene + 2-[(R)-methanesulfinyl]naphthalene + dithiothreitol disulfide + H2O (specifically reduces the (S)-enantiomer of methionine sulfoxide to methionine); Pseudomonas alcaliphila [Yang 2019]
- racemic 2-(methanesulfinyl)phenol + dithiothreitol -> 2-(methylsulfanyl)phenol + 2-[(R)-methanesulfinyl]phenol + dithiothreitol disulfide + H2O; Pseudomonas monteilii [Peng 2018]
- racemic 2-(methanesulfinyl)phenol + dithiothreitol -> 2-(methylsulfanyl)phenol + 2-[(R)-methanesulfinyl]phenol + dithiothreitol disulfide + H2O (specifically reduces the (S)-enantiomer of methionine sulfoxide to methionine); Pseudomonas alcaliphila [Yang 2019]
- racemic 3-(methanesulfinyl)aniline + dithiothreitol -> 3-(methylsulfanyl)aniline + 3-[(R)-methanesulfinyl]aniline + dithiothreitol disulfide + H2O (specifically reduces the (S)-enantiomer of methionine sulfoxide to methionine); Pseudomonas alcaliphila [Yang 2019]
- racemic 4-(methanesulfinyl)benzaldehyde + dithiothreitol -> 4-(methylsulfanyl)benzaldehyde + 4-[(R)-methanesulfinyl]benzaldehyde + dithiothreitol disulfide + H2O (specifically reduces the (S)-enantiomer of methionine sulfoxide to methionine); Pseudomonas alcaliphila [Yang 2019]
- racemic N-[2-(methanesulfinyl)phenyl]acetamide + dithiothreitol -> N-[2-(methylsulfanyl)phenyl]acetamide + N-(2-[(R)-methanesulfinyl]phenyl)acetamide+ dithiothreitol disulfide + H2O (specifically reduces the (S)-enantiomer of methionine sulfoxide to methionine); Pseudomonas alcaliphila [Yang 2019]
- S-methyl p-tolyl sulfoxide + thioredoxin A -> 1-methyl-4-(methylsulfanyl)benzene + thioredoxin A disulfide + H2O; Salmonella enterica [Dixit 2017]
- S-methyl p-tolyl sulfoxide + thioredoxin C -> 1-methyl-4-(methylsulfanyl)benzene + thioredoxin C disulfide + H2O; Salmonella enterica [Dixit 2017]
- sulindac + thioredoxin -> sulindac sulfide + thioredoxin disulfide (activity with membrane-bound enzyme form Mem-R,S-Msr and MsrA); Escherichia coli, Bos taurus [Weissbach 2005]
- sulindac + thioredoxin -> sulindac sulfide + thioredoxin disulfide + H2O; Escherichia coli [Weissbach 2005]
- sulindac + thioredoxin -> sulindac sulfide + thioredoxin disulfide + H2O (highest activity by enzyme MsrA, low activity by enzyme MsrA1); Escherichia coli [Etienne 2003]
- the secreted form of the PilB protein was proposed to be involved in pathogen survival fighting against the defensive host’s oxidative burst; products: (not stated); Neisseria meningitidis [Quinternet 2008]
- Tyr-Gly-Gly-Phe-L-methionine-(S)-S-oxide + DTT -> Tyr-Gly-Gly-Phe-L-methionine + DTT disulfide + H2O (oxidized Met-enkephalin); Escherichia coli, Escherichia coli Z19 [Brot 1981]

Cofactors:
- DTT can partially substitute for thioredoxin in vitro, low activity; Escherichia coli [Boschi-Muller 2005]
- DTT can substitute for thioredoxin in vitro; Bacillus subtilis, Neisseria meningitidis, Xanthomonas campestris [Boschi-Muller 2005]
- no activity with DTT as cofactor by membrane-bound enzyme form Mem-R,S-Msr; Escherichia coli [Weissbach 2005]
- dithiothreitol; Escherichia coli, Bos taurus, Mycobacterium tuberculosis, Neisseria meningitidis, Homo sapiens, Arabidopsis thaliana, Mus musculus, Aggregatibacter actinomycetemcomitans, Clostridium sp. [Brot 1981, Lowther 2000, St.John 2001, Olry 2002, Hansel 2002, Romero 2004, Tete-Favier 2000, Kim 2005, Kuschel 1999, Ogawa 2006, Mintz 2002, Romero 2006, Oien 2010, Kim 2009]
- dithiothreitol (MsrA can also utilize DTT as reductant, the membrane-isozyme shows only poor activity, while MsrA1 is not active with DTT); Escherichia coli [Spector 2003]
- dithiothreitol (preferred cofactor in vitro); Caenorhabditis elegans [Lee 2005]
- dithiothreitol (utilized in vitro); Escherichia coli [Weissbach 2002]
- dithiothreitol absolutely dependent on in vitro and in vivo with substrate Hsp21; Arabidopsis thaliana [Gustavsson 2002]
- NADPH; Caenorhabditis elegans [Lee 2005]
- NADPH (membrane-bound enzyme form Mem-R,S-Msr); Escherichia coli [Weissbach 2005]
- thioredoxin; Escherichia coli, Mus musculus, Neisseria gonorrhoeae, Streptococcus pneumoniae, Saccharomyces cerevisiae, Bos taurus, Mycobacterium tuberculosis, Mycoplasma genitalium, Neisseria meningitidis, Homo sapiens, Caenorhabditis elegans, Staphylococcus aureus, Rattus norvegicus, Drosophila melanogaster, Haemophilus influenzae, Helicobacter pylori, Dickeya chrysanthemi, Streptococcus gordonii, Sus scrofa, Arabidopsis thaliana, Sinorhizobium meliloti, Bacillus subtilis, Mycolicibacterium smegmatis, Vibrio cholerae serotype O1, Aggregatibacter actinomycetemcomitans, Macaca mulatta, Xanthomonas campestris, Aspergillus nidulans, Trypanosoma cruzi, Solanum lycopersicum, Nicotiana tabacum, Salmonella enterica [Grimaud 2001, Moskovitz 2001, Brot 1981, Wizemann 1996, Moskovitz 2000, Lowther 2000, St.John 2001, Dhandayuthapani 2001, Olry 2002, Hansel 2002, Lee 2005, Moskovitz 2002, Spector 2003, Etienne 2003, Vougier 2003, Weissbach 2005, Moskovitz 2005a, Ezraty 2005, Petropoulos 2005, Taylor 2003, Antoine 2003, Vougier 2004, Singh 2003, Alamuri 2004, Lowther 2002]
- thioredoxin; further papers [Romero 2004, Koc 2004, Kantorow 2004, Tete-Favier 2000, Schallreuter 2006, Kim 2005, Kim 2006, Moskovitz 2005b, Lee 2006, Kuschel 1999, Vattanaviboon 2005, Ogawa 2006, Romero 2006, Yermolaieva 2004, Moskovitz 1998, El Hassouni 1999, Minniti 2009, Ogawa 2010, Brennan 2009, Salmon 2009, Soriani 2009, Pascual 2009, Le 2009, Zhao 2010, Arias 2010]
- thioredoxin; further papers [Kim 2013, Kwak 2012, Dokainish 2013, Lim 2013, Lim 2012, Jia 2011, Lim 2011, Dai 2012, Liu 2013, Kriznik 2014, Benoit 2013, Dixit 2017]
- thioredoxin (Clostridium MsrA is inefficiently reducible by thioredoxin); Clostridium sp. [Kim 2009]
- thioredoxin (cytosolic thioredoxins 1 and 2 are involved in regulation of MsrA exression); Saccharomyces cerevisiae [Hanbauer 2006]
- thioredoxin (dependent on); Saccharomyces cerevisiae [Stadtman 2002]
- thioredoxin (physiologic cofactor); Escherichia coli [Weissbach 2002]
- thioredoxin (physiological cofactor); Bacillus subtilis, Escherichia coli, Neisseria meningitidis, Xanthomonas campestris [Boschi-Muller 2005]
- thioredoxin (preferred cofactor); Escherichia coli [Weissbach 2005]
- thioredoxin (rate-limiting reduction of the Cys51-Cys198 disulfide bond by thioredoxin in catalysis); Neisseria meningitidis [Antoine 2003]

Metals and ions:
- content of free cysteinyl residues in wild-type and mutant enzymes, MsrA and MsrB domains, overview; Neisseria meningitidis [Olry 2002]
- the enzyme does not require meal ions for activity, free sulfhydryl content and disulfide bond numbers in wild-type and mutant enzymes, overview; Bos taurus [Lowther 2000]
- KCl (enzyme prefers high ionic strength, activation); Escherichia coli [Moskovitz 2000]
- Mg2+ (activates); Escherichia coli [Brot 1981]
- Na2SO4 (enzyme prefers high ionic strength, activation); Escherichia coli [Moskovitz 2000]
- NaCl (enzyme prefers high ionic strength, activation); Escherichia coli [Moskovitz 2000]
- NaF (enzyme prefers high ionic strength, activation); Escherichia coli [Moskovitz 2000]
- selenium (selenocysteine-containing); Escherichia coli, Homo sapiens, Bos taurus, Neisseria gonorrhoeae, Neisseria meningitidis, Mycobacterium tuberculosis, Populus trichocarpa, Mus musculus [Kim 2007]
- selenium (selenoprotein, has a single selenocysteine residue at the catalytic site, the selenocysteine-containing MsrA exhibits at least a 20fold higher activity than its cysteine mutant form U16C, indicating a critical role of selenocysteine in the catalytic activity of the enzyme); Clostridium sp. [Kim 2009]

Activators (+):
- 48 h exposure to high light at 22°C induces enzyme expression, effects of light and temperature on enzyme expression and activity, overview; Secale cereale [In 2005]
- H2O2 induces MsrA expression in a thioredoxin-dependent manner, msrA promoter and calcium phospholipid binding protein, CPBP, form a complex and enhance msrA expression, cytosolic thioredoxins 1 and 2 are involved in the regulation; Saccharomyces cerevisiae [Hanbauer 2006]
- MsrA expression and enzyme formation is induced in the stationary growth phase or on starvation for amino acids, glucose, or nitrogen; Escherichia coli [Moskovitz 2005a]
- MsrA expression is induced by oxidizing diamide treatment and gamma-irradiation, the factor calcium-phosphate-binding protein CPBP, a homologue of elongation factor 1-gamma participates in transcription of gene msrA as part of a transcription regulation complex; Saccharomyces cerevisiae [Moskovitz 2005a]
- MsrA is upregulated by UVA radiation in keratinocytes; Homo sapiens [Ogawa 2006]
- chronic dietary intake of soybean protein induces the expression of MsrA; Sus scrofa [Moskovitz 2005b]
- effects of high light, ozone, and paraquat on enzyme activity and photosynthetic activity in wild-type and transgenic plants, overview; Arabidopsis thaliana [Romero 2004]
- enzyme expression is induced, together with the glutathione S-transferase, by toxic concentrations of aromatic substrates such as phenol and 4-chlorophenol which cause production of reactive oxygen species; Brucella anthropi [Tamburro 2004]
- enzyme is induced under oxidative stress and heat shock; Mycobacterium tuberculosis [Ezraty 2005]
- gene msrA is induced during biofilm formation; Escherichia coli [Ezraty 2005]
- isozyme PMSRA2 is slightly induced by paraquat, ozone, and high light conditions; Arabidopsis thaliana [Romero 2006]
- isozyme PMSRA3 expression is slightly induced by ozone; Arabidopsis thaliana [Romero 2006]
- isozyme PMSRA4 is highly induced by high light conditions, and slightly by ozone, paraquat, and cercosporin; Arabidopsis thaliana [Romero 2006]
- oxacillin induces MsrA expression and enzyme formation; Staphylococcus aureus [Moskovitz 2005a]
- oxidative stress, e.g. caused by H2O2 up to 0.4 mM, induces enzyme expresssion; Homo sapiens [Picot 2004]
- starvation induces the expression of MsrA; Escherichia coli [Moskovitz 2005b]
- the antibiotic oxacillin induces MsrA expression; Staphylococcus aureus [Moskovitz 2005b]
- the calcium phospholipid-binding protein, CPBP, is an analogue of the elongation factor 1-gamma and regulates MsrA expression by binding to the MsrA promoter, starvation induces MsrA expression, also diamide treatment and gamma-irradiation induce the enzyme; Saccharomyces cerevisiae [Moskovitz 2005b]
- the enzyme shows an oxidant-inducible expression pattern independent of gene oxyR; Xanthomonas campestris [Vattanaviboon 2005]
- the msrA1-msrB operon is induced by antibiotics, expression of msrA1 is increased in the stationary phase but not affected by H2O2; Staphylococcus aureus [Ezraty 2005]
- KCl (enzyme prefers high ionic strength, activation); Saccharomyces cerevisiae [Moskovitz 2000]
- Na2SO4 (enzyme prefers high ionic strength, activation); Saccharomyces cerevisiae [Moskovitz 2000]
- NaCl (enzyme prefers high ionic strength, activation); Saccharomyces cerevisiae [Moskovitz 2000]
- NaF (enzyme prefers high ionic strength, activation); Saccharomyces cerevisiae [Moskovitz 2000]

References:
[Grimaud 2001] Grimaud, R.; Ezraty, B.; Mitchell, J.K.; Lafitte, D.; Briand, C.; Derrick, P.J.; Barras, F. Repair of oxidized proteins: identification of a new methionine sulfoxide reductase (2001), J. Biol. Chem., 276, 48915-48920.
[Moskovitz 2001] Moskovitz, J.; Bar-Noy, S.; Williams, W.M.; Requena, J.; Berlett, B.S.; Stadtman, E.R. Methionine sulfoxide reductase (MsrA) is a regulator of antioxidant defense and lifespan in mammals (2001), Proc. Natl. Acad. Sci. USA, 98, 12920-12925.
[Brot 1981] Brot, N.; Weissbach, L.; Werth, J.; Weissbach, H. Enzymatic reduction of protein-bound methionine sulfoxide (1981), Proc. Natl. Acad. Sci. USA, 78, 2155-2158.
[Wizemann 1996] Wizemann, T.M.; Moskovitz, J.; Pearce, B.J.; Cundell, D.; Arvidson, C.G.; So, M.; Weissbach, H.; Brot, N.; Masure, H.R. Peptide methionine-sulfoxide reductase contributes to the maintenance of adhesions in three major pathogens (1996), Proc. Natl. Acad. Sci. USA, 93, 7985-7990.
[Moskovitz 2000] Moskovitz, J.; Poston, J.M.; Berlett, B.S.; Nosworthy, N.J.; Szczepanowski, R.; Stadtman, E.R. Identification and characterization of a putative active site for peptide methionine sulfoxide reductase (MsrA) and its substrate stereospecificity (2000), J. Biol. Chem., 275, 14167-14172.
[Lowther 2000] Lowther, W.T.; Brot, N.; Weissbach, H.; Honek, J.F.; Matthews, B.W. Thiol-disulfide exchange is involved in the catalytic mechanism of peptide methionine sulfoxide reductase (2000), Proc. Natl. Acad. Sci. USA, 97, 6463-6468.
[St.John 2001] St.John, G.; Brot, N.; Ruan, J.; Erdjument-Bromage, H.; Tempst, P.; Weissbach, H.; Nathan, C. Peptide methionine sulfoxide reductase from Escherichia coli and Mycobacterium tuberculosis protects bacteria against oxidative damage from reactive nitrogen intermediates (2001), Proc. Natl. Acad. Sci. USA, 98, 9901-9906.
[Dhandayuthapani 2001] Dhandayuthapani, S.; Blaylock, M.W.; Bebear, C.M.; Rasmussen, W.G.; Baseman, J.B. Peptide methionine sulfoxide reductase (MsrA) is a virulence determinant in Mycoplasma genitalium (2001), J. Bacteriol., 183, 5645-5650.
[Olry 2002] Olry, A.; Boschi-Muller, S.; Marraud, M.; Sanglier-Cianferani, S.; Van Dorsselear, A.; Branlant, G. Characterization of the methionine sulfoxide reductase activities of PILB, a probable virulence factor from Neisseria meningitidis (2002), J. Biol. Chem., 277, 12016-12022.
[Hansel 2002] Hansel, A.; Kuschel, L.; Hehl, S.; Lemke, C.; Agricola, H.J.; Hoshi, T.; Heinemann, S.H. Mitochondrial targeting of the human peptide methionine sulfoxide reductase (MSRA), an enzyme involved in the repair of oxidized proteins (2002), FASEB J., 16, 911-913.
[Weissbach 2002] Weissbach, H.; Etienne, F.; Hoshi, T.; Heinemann, S.H.; Lowther, W.T.; Matthews, B.; St John, G.; Nathan, C.; Brot, N. Peptide methionine sulfoxide reductase: structure, mechanism of action, and biological function (2002), Arch. Biochem. Biophys., 397, 172-178.
[Lee 2005] Lee, B.C.; Lee, Y.K.; Lee, H.J.; Stadtman, E.R.; Lee, K.H.; Chung, N. Cloning and characterization of antioxidant enzyme methionine sulfoxide-S-reductase from Caenorhabditis elegans (2005), Arch. Biochem. Biophys., 434, 275-281.
[Moskovitz 2002] Moskovitz, J.; Singh, V.K.; Requena, J.; Wilkinson, B.J.; Jayaswal, R.K.; Stadtman, E.R. Purification and characterization of methionine sulfoxide reductases from mouse and Staphylococcus aureus and their substrate stereospecificity (2002), Biochem. Biophys. Res. Commun., 290, 62-65.
[Spector 2003] Spector, D.; Etienne, F.; Brot, N.; Weissbach, H. New membrane-associated and soluble peptide methionine sulfoxide reductases in Escherichia coli (2003), Biochem. Biophys. Res. Commun., 302, 284-289.
[Etienne 2003] Etienne, F.; Resnick, L.; Sagher, D.; Brot, N.; Weissbach, H. Reduction of Sulindac to its active metabolite, sulindac sulfide: assay and role of the methionine sulfoxide reductase system (2003), Biochem. Biophys. Res. Commun., 312, 1005-1010.
[Vougier 2003] Vougier, S.; Mary, J.; Friguet, B. Subcellular localization of methionine sulphoxide reductase A (MsrA): evidence for mitochondrial and cytosolic isoforms in rat liver cells (2003), Biochem. J., 373, 531-537.
[Weissbach 2005] Weissbach, H.; Resnick, L.; Brot, N. Methionine sulfoxide reductases: history and cellular role in protecting against oxidative damage (2005), Biochim. Biophys. Acta, 1703, 203-212.
[Moskovitz 2005a] Moskovitz, J. Methionine sulfoxide reductases: ubiquitous enzymes involved in antioxidant defense, protein regulation, and prevention of aging-associated diseases (2005), Biochim. Biophys. Acta, 1703, 213-219.
[Ezraty 2005] Ezraty, B.; Aussel, L.; Barras, F. Methionine sulfoxide reductases in prokaryotes (2005), Biochim. Biophys. Acta, 1703, 221-229.
[Boschi-Muller 2005] Boschi-Muller, S.; Olry, A.; Antoine, M.; Branlant, G. The enzymology and biochemistry of methionine sulfoxide reductases (2005), Biochim. Biophys. Acta, 1703, 231-238.
[Petropoulos 2005] Petropoulos, I.; Friguet, B. Protein maintenance in aging and replicative senescence: a role for the peptide methionine sulfoxide reductases (2005), Biochim. Biophys. Acta, 1703, 261-266.
[Picot 2004] Picot, C.R.; Perichon, M.; Cintrat, J.C.; Friguet, B.; Petropoulos, I. The peptide methionine sulfoxide reductases, MsrA and MsrB (hCBS-1), are downregulated during replicative senescence of human WI-38 fibroblasts (2004), FEBS Lett., 558, 74-78.
[Tamburro 2004] Tamburro, A.; Robuffo, I.; Heipieper, H.J.; Allocati, N.; Rotilio, D.; Di Ilio, C.; Favaloro, B. Expression of glutathione S-transferase and peptide methionine sulphoxide reductase in Ochrobactrum anthropi is correlated to the production of reactive oxygen species caused by aromatic substrates (2004), FEMS Microbiol. Lett., 241, 151-156.
[Taylor 2003] Taylor, A.B.; Benglis, D.M., Jr.; Dhandayuthapani, S.; Hart, P.J. Structure of Mycobacterium tuberculosis methionine sulfoxide reductase A in complex with protein-bound methionine (2003), J. Bacteriol., 185, 4119-4126.
[Antoine 2003] Antoine, M.; Boschi-Muller, S.; Branlant, G. Kinetic characterization of the chemical steps involved in the catalytic mechanism of methionine sulfoxide reductase A from Neisseria meningitidis (2003), J. Biol. Chem., 278, 45352-45357.
[Vougier 2004] Vougier, S.; Mary, J.; Dautin, N.; Vinh, J.; Friguet, B.; Ladant, D. Essential role of methionine residues in calmodulin binding to Bordetelle pertussis adenylate cyclase, as probed by selective oxidation and repair by the peptide methionine sulfoxide reductases (2004), J. Biol. Chem., 279, 30210-30218.
[Singh 2003] Singh, V.K.; Moskovitz, J. Multiple methionine sulfoxide reductase genes in Staphylococcus aureus: expression of activity and roles in tolerance of oxidative stress (2003), Microbiology, 149, 2739-2747.
[Stadtman 2002] Stadtman, E.R.; Moskovitz, J.; Berlett, B.S.; Levine, R.L. Cyclic axidation and reduction of protein methionine residues is an important antioxidant mechanism (2002), Mol. Cell. Biochem., 2347235, 3-9.
[Alamuri 2004] Alamuri, P.; Maier, R.J. Methionine sulphoxide reductase is an important antioxidant enzyme in the gastric pathogen Helicobacter pylori (2004), Mol. Microbiol., 53, 1397-1406.
[Lowther 2002] Lowther, W.T.; Weissbach, H.; Etienne, F.; Brot, N.; Matthews, B.W. The mirrored methionine sulfoxide reductases of Neisseria gonorrhoeae pilB (2002), Nat. Struct. Biol., 9, 348-352.
[Gustavsson 2002] Gustavsson, N.; Kokke, B.P.; Harndahl, U.; Silow, M.; Bechtold, U.; Poghosyan, Z.; Murphy, D.; Boelens, W.C.; Sundby, C. A peptide methionine sulfoxide reductase highly expressed in photosynthetic tissue in Arabidopsis thaliana can protect the chaperone-like activity of a chloroplast-localized small heat shock protein (2002), Plant J., 29, 545-553.
[Romero 2004] Romero, H.M.; Berlett, B.S.; Jensen, P.J.; Pell, E.J.; Tien, M. Investigations into the role of the plastidial peptide methionine sulfoxide reductase in response to oxidative stress in Arabidopsis (2004), Plant Physiol., 136, 3784-3794.
[In 2005] In, O.; Berberich, T.; Romdhane, S.; Feierabend, J. Changes in gene expression during dehardening of cold-hardened winter rye (Secale cereale L.) leaves and potential role of a peptide methionine sulfoxide reductase in cold-acclimation (2005), Planta, 220, 941-950.
[Koc 2004] Koc, A.; Gasch, A.P.; Rutherford, J.C.; Kim, H.Y.; Gladyshev, V.N. Methionine sulfoxide reductase regulation of yeast lifespan reveals reactive oxygen species-dependent and -independent components of aging (2004), Proc. Natl. Acad. Sci. USA, 101, 7999-8004.
[Kantorow 2004] Kantorow, M.; Hawse, J.R.; Cowell, T.L.; Benhamed, S.; Pizarro, G.O.; Reddy, V.N.; Hejtmancik, J.F. Methionine sulfoxide reductase A is important for lens cell viability and resistance to oxidative stress (2004), Proc. Natl. Acad. Sci. USA, 101, 9654-9659.
[Tete-Favier 2000] Tete-Favier, F.; Cobessi, D.; Leonard, G.A.; Azza, S.; Talfournier, F.; Boschi-Muller, S.; Branlant, G.; Aubry, A. Crystallization and preliminary X-ray diffraction studies of the peptide methionine sulfoxide reductase from Escherichia coli (2000), Acta Crystallogr. Sect. D, 56, 1194-1197.
[Schallreuter 2006] Schallreuter, K.U.; Rubsam, K.; Chavan, B.; Zothner, C.; Gillbro, J.M.; Spencer, J.D.; Wood, J.M. Functioning methionine sulfoxide reductases A and B are present in human epidermal melanocytes in the cytosol and in the nucleus (2006), Biochem. Biophys. Res. Commun., 342, 145-152.
[Kim 2005] Kim, H.Y.; Gladyshev, V.N. Role of structural and functional elements of mouse methionine-S-sulfoxide reductase in its subcellular distribution (2005), Biochemistry, 44, 8059-8067.
[Kim 2006] Kim, H.Y.; Gladyshev, V.N. Alternative first exon splicing regulates subcellular distribution of methionine sulfoxide reductases (2006), BMC Mol. Biol., 7, 11.
[Moskovitz 2005b] Moskovitz, J. Roles of methionine suldfoxide reductases in antioxidant defense, protein regulation and survival (2005), Curr. Pharm. Des., 11, 1451-1457.
[Lee 2006] Lee, J.W.; Gordiyenko, N.V.; Marchetti, M.; Tserentsoodol, N.; Sagher, D.; Alam, S.; Weissbach, H.; Kantorow, M.; Rodriguez, I.R. Gene structure, localization and role in oxidative stress of methionine sulfoxide reductase A (MSRA) in the monkey retina (2006), Exp. Eye Res., 82, 816-827.
[Kuschel 1999] Kuschel, L.; Hansel, A.; Schonherr, R.; Weissbach, H.; Brot, N.; Hoshi, T.; Heinemann, S.H. Molecular cloning and functional expression of a human peptide methionine sulfoxide reductase (hMsrA) (1999), FEBS Lett., 456, 17-21.
[Hanbauer 2006] Hanbauer, I.; Moskovitz, J. The yeast cytosolic thioredoxins are involved in the regulation of methionine sulfoxide reductase A (2006), Free Radic. Biol. Med., 40, 1391-1396.
[Vattanaviboon 2005] Vattanaviboon, P.; Seeanukun, C.; Whangsuk, W.; Utamapongchai, S.; Mongkolsuk, S. Important role for methionine sulfoxide reductase in the oxidative stress response of Xanthomonas campestris pv. phaseoli (2005), J. Bacteriol., 187, 5831-5836.
[Ogawa 2006] Ogawa, F.; Sander, C.S.; Hansel, A.; Oehrl, W.; Kasperczyk, H.; Elsner, P.; Shimizu, K.; Heinemann, S.H.; Thiele, J.J. The repair enzyme peptide methionine-S-sulfoxide reductase is expressed in human epidermis and upregulated by UVA radiation (2006), J. Invest. Dermatol., 126, 1128-1134.
[Mintz 2002] Mintz, K.P.; Moskovitz, J.; Wu, H.; Fives-Taylor, P.M. Peptide methionine sulfoxide reductase (MsrA) is not a major virulence determinant for the oral pathogen Actinobacillus actinomycetemcomitans (2002), Microbiology, 148, 3695-3703.
[Romero 2006] Romero, H.M.; Pell, E.J.; Tien, M. Expression profile analysis and biochemical properties of the peptide methionine sulfoxide reductase A (PMSRA) gene family in Arabidopsis (2006), Plant Sci., 170, 705-714.
[Yermolaieva 2004] Yermolaieva, O.; Xu, R.; Schinstock, C.; Brot, N.; Weissbach, H.; Heinemann, S.H.; Hoshi, T. Methionine sulfoxide reductase A protects neuronal cells against brief hypoxia/reoxygenation (2004), Proc. Natl. Acad. Sci. USA, 101, 1159-1164.
[Moskovitz 1998] Moskovitz, J.; Flescher, E.; Berlett, B.S.; Azare, J.; Poston, J.M.; Stadtman, E.R. Overexpression of peptide-methionine sulfoxide reductase in Saccharomyces cerevisiae and human T cells provides them with high resistance to oxidative stress (1998), Proc. Natl. Acad. Sci. USA, 95, 14071-14075.
[El Hassouni 1999] El Hassouni, M.; Chambost, J.P.; Expert, D.; Van Gijsegem, F.; Barras, F. The minimal gene set member msrA, encoding peptide methionine sulfoxide reductase, is a virulence determinant of the plant pathogen Erwinia chrysanthemi (1999), Proc. Natl. Acad. Sci. USA, 96, 887-892.
[Kim 2007] Kim, H.Y.; Gladyshev, V.N. Methionine sulfoxide reductases: selenoprotein forms and roles in antioxidant protein repair in mammals (2007), Biochem. J., 407, 321-329.
[Quinternet 2008] Quinternet, M.; Tsan, P.; Neiers, F.; Beaufils, C.; Boschi-Muller, S.; Averlant-Petit, M.C.; Branlant, G.; Cung, M.T. Solution structure and dynamics of the reduced and oxidized forms of the N-terminal domain of PilB from Neisseria meningitidis (2008), Biochemistry, 47, 8577-8589.
[Minniti 2009] Minniti, A.N.; Cataldo, R.; Trigo, C.; Vasquez, L.; Mujica, P.; Leighton, F.; Inestrosa, N.C.; Aldunate, R. Methionine sulfoxide reductase A expression is regulated by the DAF-16/FOXO pathway in Caenorhabditis elegans (2009), Aging Cell, 8, 690-705.
[Ogawa 2010] Ogawa, F.; Shimizu, K.; Hara, T.; Muroi, E.; Komura, K.; Takenaka, M.; Hasegawa, M.; Fujimoto, M.; Takehara, K.; Sato, S. Autoantibody against one of the antioxidant repair enzymes, methionine sulfoxide reductase A, in systemic sclerosis: association with pulmonary fibrosis and vascular damage (2010), Arch. Dermatol. Res., 302, 27-35.
[Brennan 2009] Brennan, L.A.; Lee, W.; Giblin, F.J.; David, L.L.; Kantorow, M. Methionine sulfoxide reductase A (MsrA) restores alpha-crystallin chaperone activity lost upon methionine oxidation (2009), Biochim. Biophys. Acta, 1790, 1665-1672.
[Salmon 2009] Salmon, A.B.; Perez, V.I.; Bokov, A.; Jernigan, A.; Kim, G.; Zhao, H.; Levine, R.L.; Richardson, A. Lack of methionine sulfoxide reductase A in mice increases sensitivity to oxidative stress but does not diminish life span (2009), FASEB J., 23, 3601-3608.
[Soriani 2009] Soriani, F.M.; Kress, M.R.; Fagundes de Gouvea, P.; Malavazi, I.; Savoldi, M.; Gallmetzer, A.; Strauss, J.; Goldman, M.H.; Goldman, G.H. Functional characterization of the Aspergillus nidulans methionine sulfoxide reductases (msrA and msrB) (2009), Fungal Genet. Biol., 46, 410-417.
[Pascual 2009] Pascual, I.; Larrayoz, I.M.; Rodriguez, I.R. Retinoic acid regulates the human methionine sulfoxide reductase A (MSRA) gene via two distinct promoters (2009), Genomics, 93, 62-71.
[Le 2009] Le, H.T.; Chaffotte, A.F.; Demey-Thomas, E.; Vinh, J.; Friguet, B.; Mary, J. Impact of hydrogen peroxide on the activity, structure, and conformational stability of the oxidized protein repair enzyme methionine sulfoxide reductase A (2009), J. Mol. Biol., 393, 58-66.
[Oien 2010] Oien, D.B.; Osterhaus, G.L.; Lundquist, B.L.; Fowler, S.C.; Moskovitz, J. Caloric restriction alleviates abnormal locomotor activity and dopamine levels in the brain of the methionine sulfoxide reductase A knockout mouse (2010), Neurosci. Lett., 468, 38-41.
[Kim 2009] Kim, H.Y.; Zhang, Y.; Lee, B.C.; Kim, J.R.; Gladyshev, V.N. The selenoproteome of Clostridium sp. OhILAs: characterization of anaerobic bacterial selenoprotein methionine sulfoxide reductase A (2009), Proteins, 74, 1008-1017.
[Zhao 2010] Zhao, H.; Kim, G.; Liu, C.; Levine, R.L. Transgenic mice overexpressing methionine sulfoxide reductase A: characterization of embryonic fibroblasts (2010), Free Radic. Biol. Med., 49, 641-648.
[Arias 2010] Arias, D.G.; Cabeza, M.S.; Erben, E.D.; Carranza, P.G.; Lujan, H.D.; Tellez Inon, M.T.; Iglesias, A.A.; Guerrero, S.A. Functional characterization of methionine sulfoxide reductase A from Trypanosoma spp. (2010), Free Radic. Biol. Med., 50, 37-46.
[Kim 2013] Kim, J.I.; Choi, S.H.; Jung, K.J.; Lee, E.; Kim, H.Y.; Park, K.M. Protective role of methionine sulfoxide reductase A against ischemia/reperfusion injury in mouse kidney and its involvement in the regulation of trans-sulfuration pathway (2013), Antioxid. Redox Signal., 18, 2241-2250.
[Kwak 2012] Kwak, G.H.; Hwang, K.Y.; Kim, H.Y. Analyses of methionine sulfoxide reductase activities towards free and peptidyl methionine sulfoxides (2012), Arch. Biochem. Biophys., 527, 1-5.
[Dokainish 2013] Dokainish, H.M.; Gauld, J.W. A molecular dynamics and quantum mechanics/molecular mechanics study of the catalytic reductase mechanism of methionine sulfoxide reductase A: formation and reduction of a sulfenic acid (2013), Biochemistry, 52, 1814-1827.
[Lim 2013] Lim, J.C.; Kim, G.; Levine, R.L. Stereospecific oxidation of calmodulin by methionine sulfoxide reductase A (2013), Free Radic. Biol. Med., 61C, 257-264.
[Lim 2012] Lim, J.C.; Gruschus, J.M.; Ghesquiere, B.; Kim, G.; Piszczek, G.; Tjandra, N.; Levine, R.L. Characterization and solution structure of mouse myristoylated methionine sulfoxide reductase A (2012), J. Biol. Chem., 287, 25589-25595.
[Jia 2011] Jia, P.; Zhang, C.; Jia, Y.; Webster, K.A.; Huang, X.; Kochegarov, A.A.; Lemanski, S.L.; Lemanski, L.F. Identification of a truncated form of methionine sulfoxide reductase A expressed in mouse embryonic stem cells (2011), J. Biomed. Sci., 18, 46.
[Lim 2011] Lim, J.C.; You, Z.; Kim, G.; Levine, R.L. Methionine sulfoxide reductase A is a stereospecific methionine oxidase (2011), Proc. Natl. Acad. Sci. USA, 108, 10472-10477.
[Dai 2012] Dai, C.; Han, W.; Wang, M.H. Two highly homologous methionine sulfoxide reductase A from tomato (Solanum lycopersicum), exhibit distinct catalytic properties (2012), Protein J., 31, 285-292.
[Liu 2013] Liu, L.; Wang, M.H. Expression and biological properties of a novel methionine sulfoxide reductase A in tobacco (Nicotiana tabacum) (2013), Protein J., 32, 266-274.
[Kriznik 2014] Kriznik, A.; Boschi-Muller, S.; Branlant, G. Kinetic evidence that methionine sulfoxide reductase A can reveal its oxidase activity in the presence of thioredoxin (2014), Arch. Biochem. Biophys., 548, 54-59 .
[Benoit 2013] Benoit, S.L.; Bayyareddy, K.; Mahawar, M.; Sharp, J.S.; Maier, R.J. Alkyl hydroperoxide reductase repair by Helicobacter pylori methionine sulfoxide reductase (2013), J. Bacteriol., 195, 5396-5401 .
[Dixit 2017] Dixit, S.K.; Hota, D.P.; Rajan, P.; Mishra, P.K.; Goswami, T.K.; Mahawar, M. Salmonella Typhimurium methionine sulfoxide reductase A (MsrA) prefers TrxA in repairing methionine sulfoxide (2017), Prep. Biochem. Biotechnol., 47, 137-142 .
[Peng 2018] Peng, L.; Wen, Y.; Chen, Y.; Yuan, Z.; Zhou, Y.; Cheng, X.; Chen, Y.; Yang, J. Biocatalytic preparation of chiral sulfoxides through asymmetric reductive resolution by methionine sulfoxide reductase A (2018), ChemCatChem, 10, 3284-3290 .
[Yang 2017] Yang, J.; Yuan, Z.; Zhou, Y.; Zhao, J.; Yang, M.; Cheng, X.; Ou, G.; Chen, Y. Asymmetric reductive resolution of racemic sulfoxides by recombinant methionine sulfoxide reductase from a Pseudomonas monteilii strain (2017), J. Mol. Catal. B, 133, S588-S592 .
[Yang 2019] Yang, J.; Wen, Y.; Peng, L.; Chen, Y.; Cheng, X.; Chen, Y. Identification of MsrA homologues for the preparation of (R)-sulfoxides at high substrate concentrations (2019), Org. Biomol. Chem., 17, 3381-3388 .